Organism: Mus musculus

Ligands in cell-cell communication lists:
Cyclic GMP: listed by MEBOCOST; metabolite channel

Receptor: Cnga1
Protein name: Cyclic nucleotide-gated channel alpha-1